Pathway figure: Metabolic pathways regulated by Gamma-aminobutyric acid (GABA) contributing to heat tolerance in creeping bentgrass (Agrostis stolonifera)
Paper: Metabolic pathways regulated by γ-aminobutyric acid (GABA) contributing to heat tolerance in creeping bentgrass (Agrostis stolonifera). Zhou Li, et al. Sci Rep. 2016;6:30338. PMC4960583, F10

Caption: (A) The effects of increased GABA on metabolites under control or heat condition, and the color of left side each box means C + G vs. C, and the color of right side each box means H + G vs. H. (B) The effects of heat stress on metabolites without or with GABA application, and the color of left side each box means H vs. C, and the color of right side each box means H + G vs. C. C, control; C + G, control + GABA; H, heat; H + G, heat + GABA.
